BIN1 loss enables ATM activation by the nuclear protein E2F1
Loss of the tumor suppressor BIN1 enables ATM Ser/Thr kinase activation by the nuclear protein E2F1 and renders cancer cells resistant to cisplatin. Watson P. Folk, et al. J Biol Chem. 2019 Apr 5;294(14):5700-5719. PMC6462522, F9

BIN1 loss enables ATM activation by the nuclear protein E2F1. A, BIN1 is an E2F1 corepressor (), so BIN1 loss, one of the hallmarks of advanced cancers, constitutively activates E2F1. In contrast, BIN1+12A, an aberrant BIN1 splicing variant, does not physically bind E2F1, so it does not participate in BIN1-dependent E2F1/ATM regulation. In BIN1-deficient cancer cells, E2F1 stimulates ATM transcription and increases the amount of ATM homodimers (the latent form). In parallel, by physically interacting with NBS1 (which is not involved in E2F1-dependent transcriptional machinery), E2F1 retains MRE11A at DNA termini and facilitates the MRE11A/RAD50 binding in vivo even in the absence of DNA damage. Consequently, E2F1 facilitates the formation of the MRN DNA end-binding complex, thereby promoting ATM autophosphorylation in BIN1-deficient cancer cells. Accordingly, BIN1 loss constitutively promotes ATM-dependent γH2AX formation (thus, producing a pseudo-DSB signal) and then ATM-dependent MDC1 phosphorylation, which is essential for activating the downstream DSB repair/cell survival signals (, ). We propose that late-stage cancer cells, which are frequently deficient in BIN1 expression, may develop cisplatin resistance through the E2F1/ATM-dependent pathway even before they are exposed to the DNA-damaging agent. B, loss of BIN1 enables E2F1 to activate ATM, thereby provoking cisplatin resistance. In BIN1-deficient cancer cells (which creates the 1st deficit), it may be recommended to specifically inhibit ATM autophosphorylation (thus, causing the 2nd deficit) to establish new synthetic lethality that increases cisplatin sensitivity.

Text mining of the figure suggests these Homo sapiens genes: E2F1, ATM, BIN1, MDC1
